iAM_Pk459: Amino acid metabolism: Proline and Arginine metabolism
Organism: Plasmodium knowlesi strain H
1 reaction and 1 gene.
The model file names no subsystems; reactions are grouped by the subsystem or pathway that their identifiers have in BiGG, VMH, KEGG or MetaCyc, so a group may be only a fragment of its pathway.

1. Prolyl 4-hydroxylase (PROAKGOX1), EC 1.14.11.2
   2-Oxoglutarate + O2 + L-Proline => Trans 4 Hydroxy L proline + CO2 + Succinate  (cytosol)
   Genes: PKNH_1425700
   Rhea 51511, 51508; KEGG R01252; MetaNetX MNXR103186